ATP5MC3: pathway-derived functional interactions
Reactome functional interaction network. Organism: Homo sapiens.

- ATP5MC3 is functionally linked, without direction, to [same complex] ATP5F1A, ATP5F1B, ATP5F1C, ATP5F1D, ATP5F1E, ATP5ME, ATP5MF, ATP5MG, ATP5MJ, ATP5MK, ATP5PB, ATP5PD, ATP5PF, ATP5PO, DMAC2L, MT-ATP6, MT-ATP8.